Ighg2a (MGI:MGI:96443)
GO-CAM causal activity model. Organism: Mus musculus.

Annotated activities:
- Ighg2a has antigen binding [direct assay: PMID 9834201]
- Ighg2a acts causally upstream of or within early endosome to late endosome transport [direct assay: PMID 11854359]
- Ighg2a acts causally upstream of or within positive regulation of endocytosis [direct assay: PMID 11854359]
- Ighg2a acts causally upstream of or within humoral immune response mediated by circulating immunoglobulin [direct assay: PMID 16492738]
- Ighg2a acts causally upstream of or within positive regulation of immune response [direct assay: PMID 10395649]
- Ighg2a acts causally upstream of or within endosome to lysosome transport [direct assay: PMID 11854359]
- Ighg2a acts causally upstream of or within response to bacterium [expression pattern: PMID 23012479]
- Ighg2a acts causally upstream of or within positive regulation of type I hypersensitivity [direct assay: PMID 6952213]
- Ighg2a acts causally upstream of or within phagocytosis, engulfment [direct assay: PMID 9743367]
- Ighg2a acts causally upstream of or within antigen processing and presentation [direct assay: PMID 11854359]
- Ighg2a acts causally upstream of or within positive regulation of B cell activation [direct assay: PMID 11854359]
- Ighg2a acts causally upstream of or within regulation of proteolysis [direct assay: PMID 11854359]
- Ighg2a acts causally upstream of or within positive regulation of type IIa hypersensitivity [direct assay: PMID 9834201]
- Ighg2a acts causally upstream of or within complement activation, classical pathway [direct assay: PMID 6952213]
- Ighg2a acts causally upstream of or within phagocytosis, recognition [direct assay: PMID 9834201]
- Ighg2a acts causally upstream of or within immunoglobulin mediated immune response [direct assay: PMID 8047141]
- Ighg2a acts causally upstream of or within antibody-dependent cellular cytotoxicity [direct assay: PMID 11911824]
- Ighg2a acts causally upstream of or within positive regulation of phagocytosis [direct assay: PMID 11911823]
Other statements:
- Ighg2a (located in multivesicular body) [direct assay: PMID 11854359]
- Ighg2a (part of immunoglobulin complex, circulating (part of serum)) [direct assay: PMID 16275384]
- Ighg2a (part of immunoglobulin complex, circulating) [direct assay: PMID 8047141]